aspartate/glutamate/glutamine transport system substrate-binding protein
KEGG ortholog K10039
Symbol: peb1A, glnH

Pathways:
  ABC transporters (map02010)

Functional classification:
  KEGG Orthology (KO) > Brite Hierarchies > Protein families: signaling and cellular processes > Transporters
  Transporters > ABC transporters, prokaryotic type > Phosphate and amino acid transporters > Aspartate/glutamate/glutamine transporter

Genes in model organisms:
  Bacillus subtilis subsp. subtilis 168: glnH

Cross-references:
  COG: COG0834
  TC: 3.A.1.3.16

References:
  Leon-Kempis Mdel R et al. The Campylobacter jejuni PEB1a adhesin is an aspartate/glutamate-binding protein of an ABC transporter essential for microaerobic growth on dicarboxylic amino acids. Mol Microbiol 60:1262-75 (2006) doi:10.1111/j.1365-2958.2006.05168.x
